Organism: Homo sapiens
Source: DisGeNet, disease

Members (11):
BRAF, EPHA2, HRAS, KRAS, MAP2K1, MAP2K2, NRAS, PTPN11, RAF1, SHOC2, SOS1

Category: Turner Syndrome, Male